NDRG2: pathway-derived functional interactions
Reactome functional interaction network. Organism: Homo sapiens.

NDRG2 is acted on by [expression control] CEBPB, EP300, GATA2, SPI1, TAL1.